# TyrR regulon

Organism: Vibrio shilonii AK1
Source: RegPrecise 3
Regulator type: Transcription factor
Regulation mode: activator (repressor)
Size: 13 genes in 8 operons
Method: comparative genomics reconstruction; positions are relative to the first gene's start codon

Regulated operons:
Operon tyrP
  Sites: CTGTAAACACACTTTTACAC at -165 (score 5.1); AGATAAATTTATGTTTACAT at -144 (score 4.6)
  tyrP (VSAK1_15307): tyrosine-specific transport protein
Operon COG0733
  Site: GTGTATAAAAATAAATACAC at -136 (score 5.2)
  COG0733 (VSAK1_16422): Predicted 4-Hydroxyphenylpyruvate transporter, SNF family
Operon COG1284
  Site: GTGTAAAATTTGAATTACAT at -111 (score 5.1)
  COG1284 (VSAK1_10508): Conserved hypothetical protein
Operon hpd-hmgA-hmgC-hmgB
  Site: ATGTAGCAAAAATGTTACAA at -169 (score 4.8)
  hpd (VSAK1_19029): 4-hydroxyphenylpyruvate dioxygenase (EC 1.13.11.27)
  hmgA (VSAK1_19034): Homogentisate 1,2-dioxygenase (EC 1.13.11.5)
  hmgC (VSAK1_19039): Fumarylacetoacetase (EC 3.7.1.2)
  hmgB (VSAK1_19044): Maleylacetoacetate isomerase (EC 5.2.1.2)
Operon acsA
  Site: GTGTAACAATTTATTTACAT at -136 (score 5.5)
  acsA (VSAK1_21594): Acetoacetyl-CoA synthetase (EC 6.2.1.16)
Operon phhA-phhB
  Site: ATGTAAATAAATTGTTACAC at -109 (score 6.3)
  phhA (VSAK1_21599): Phenylalanine-4-hydroxylase (EC 1.14.16.1)
  phhB (VSAK1_21604): Pterin-4-alpha-carbinolamine dehydratase (EC 4.2.1.96)
Operon aroF-tyrA
  Sites: GTGTAAAATTATATTTACAT at -141 (score 6); GTGTAAAATAATATTTACAG at -28 (score 6.4)
  aroF (VSAK1_14082): 2-keto-3-deoxy-D-arabino-heptulosonate-7-phosphate synthase (EC 2.5.1.54)
  tyrA (VSAK1_14087): Chorismate mutase I (EC 5.4.99.5) / Cyclohexadienyl dehydrogenase (EC 1.3.1.12)(EC 1.3.1.43)
Operon COG0733
  Site: GTGTAAACTAAAGATTACAC at -154 (score 5.9)
  COG0733 (VSAK1_01272): Predicted 4-Hydroxyphenylpyruvate transporter, SNF family

Biological process: Aromatic amino acid metabolism
Effector: Tyrosine; Phenylalanine
Regulator family: TyrR
Regulator locus tag: VSAK1_01477
Regulog: TyrR - Vibrionales
